Kinetic measurements of one enzymatic reaction
Pyrococcus furiosus: sym-norspermidine synthase (EC 2.5.1.23), speE (Q8U4G1). Source: The first agmatine/cadaverine aminopropyl transferase: biochemical and structural characterization of an enzyme involved in polyamine biosynthesis in the hyperthermophilic archaeon Pyrococcus furiosus (PMID 17545282).
  - forward direction; rate law Michaelis-Menten; recombinant; pH 7.4, 70 °C; Km(1,3-Diaminopropane) 0.001877 M, kcat 0.06 s^-1, kcat/Km(1,3-Diaminopropane) 32 M^-1 s^-1, concentration(S-Adenosylmethioninamine) 0.0001 M

Reaction: 1,3-Diaminopropane + S-Adenosylmethioninamine <-> 5'-Deoxy-5'-(methylthio)adenosine + Bis(3-aminopropyl)amine (SABIO-RK)
Pathways: Arginine and proline metabolism
KEGG Reaction: R03271
MetaNetX Reaction: MNXR108064
Rhea Reaction: 23244
MetaCyc Reaction: SYM-NORSPERMIDINE-SYNTHASE-RXN